Rpl27a (MGI:MGI:1347076)
GO-CAM causal activity model. Organism: Mus musculus.

Annotated activities:
- Rpl27a acts causally upstream of or within translation [PMID 2643099]
- Rpl27a has structural constituent of ribosome [PMID 2643099]
Other statements:
- Rpl27a (located in cytosolic ribosome) [PMID 2643099]